2-hydroxy-3-keto-5-methylthiopentenyl-1-phosphate phosphatase
EC 3.1.3.87
Class: Hydrolases > Acting on ester bonds > Phosphoric-monoester hydrolases
Systematic name: 2-hydroxy-5-(methylsulfanyl)-3-oxopent-1-en-1-yl phosphate phosphohydrolase
Also called: HK-MTPenyl-1-P phosphatase; MtnX; YkrX; 2-hydroxy-5-(methylthio)-3-oxopent-1-enyl phosphate phosphohydrolase; 2-hydroxy-5-(methylsulfanyl)-3-oxopent-1-enyl phosphate phosphohydrolase

Reaction:
2-hydroxy-5-(methylsulfanyl)-3-oxopent-1-en-1-yl phosphate + H2O = 1,2-dihydroxy-5-(methylsulfanyl)pent-1-en-3-one + phosphate

Reactions in KEGG:
2-Hydroxy-3-keto-5-methylthiopentenyl-1-phosphate + H2O <=> 1,2-Dihydroxy-5-(methylthio)pent-1-en-3-one + Orthophosphate (R07394)

Substrates:
2-hydroxy-5-(methylsulfanyl)-3-oxopent-1-en-1-yl phosphate; H2O

Products:
1,2-dihydroxy-5-(methylsulfanyl)pent-1-en-3-one; phosphate

Pathways:
Cysteine and methionine metabolism (map00270)
Metabolic pathways (map01100)

Comment:
The enzyme participates in the methionine salvage pathway in Bacillus subtilis [2]. In some species a single bifunctional enzyme, EC 3.1.3.77, acireductone synthase, catalyses both this reaction and EC 5.3.2.5, 2,3-diketo-5-methylthiopentyl-1-phosphate enolase [1].

Orthologs:
2-hydroxy-3-keto-5-methylthiopentenyl-1-phosphate phosphatase (mtnX, K08966)

History:
EC 3.1.3.87 created 2012

References:
Myers RW et al. Purification and characterization of an enzyme involved in oxidative carbon-carbon bond cleavage reactions in the methionine salvage pathway of Klebsiella pneumoniae. J Biol Chem 268:24785-91 (1993) PMID:8227039
Ashida H et al. A functional link between RuBisCO-like protein of Bacillus and photosynthetic RuBisCO. Science 302:286-90 (2003) PMID:14551435
